Organism: Homo sapiens
Modification: phosphorylation

Substrates and sites (the sources may list a subunit or partner of the modifying enzyme):
1. MAPK1: Thr185 [Reactome, SIGNOR; PMID 7535768]; Tyr187 [Reactome, SIGNOR; PMID 7535768]
2. MAPK3: Thr202 [KEA, Reactome, SIGNOR; PMID 15315965, 7535768]; Tyr204 [KEA, Reactome, SIGNOR; PMID 15315965, 7535768]

Enzyme: DUSP4
Protein name: Dual specificity protein phosphatase 4